Methotrexate (JP18/USP/INN)
KEGG drug D00142
Also called: Otrexup (TN); Xatmep (TN)

Properties
- Formula: C20H22N8O5
- Exact mass: 454.1713
- Mol weight: 454.4393

Efficacy
- Antineoplastic, Antimetabolite

Diseases
- Rheumatoid arthritis
- Juvenile idiopathic arthritis
- Psoriasis
- Lymphoblastic leukemia

Targets
- DHFR

Pathways of the targets
- One carbon pool by folate (hsa00670)
- Folate biosynthesis (hsa00790)

Class
- Antineoplastic
- DG02018  Antimetabolite
- DG01978  Folic acid analog
- DG01930  Dihydrofolate reductase inhibitor
- Anti-inflammatory
- DG01985  Disease modifying anti-rheumatic drug (DMARD)

Classification
- Anatomical Therapeutic Chemical (ATC) classification > L ANTINEOPLASTIC AND IMMUNOMODULATING AGENTS > L01 ANTINEOPLASTIC AGENTS > L01B ANTIMETABOLITES > L01BA Folic acid analogues > L01BA01 Methotrexate
- Anatomical Therapeutic Chemical (ATC) classification > L ANTINEOPLASTIC AND IMMUNOMODULATING AGENTS > L04 IMMUNOSUPPRESSANTS > L04A IMMUNOSUPPRESSANTS > L04AX Other immunosuppressants > L04AX03 Methotrexate
- USP drug classification > Antineoplastics > Antimetabolites > Methotrexate
- USP drug classification > Immunological Agents > Immunosuppressants > Antimetabolites, Antiproliferative > Methotrexate
- Therapeutic category of drugs in Japan > 3  Agents affecting metabolism > 39  Other agents affecting metabolism > 399  Miscellaneous > 3999  Others
- Therapeutic category of drugs in Japan > 4  Agents affecting cellular function > 42  Antineoplastics > 422  Antimetabolites > 4222  Methotrexates
- Drug groups > Antineoplastic > DG02018  Antimetabolite > DG01978  Folic acid analog > DG01930  Dihydrofolate reductase inhibitor > DG00681  Methotrexate
- Drug groups > Anti-inflammatory > DG01985  Disease modifying anti-rheumatic drug (DMARD) > DG00681  Methotrexate
- Drug classes > Antineoplastic > DG02018  Antimetabolite
- Drug classes > Antirheumatic agent > DG01985  Disease modifying anti-rheumatic drug (DMARD)
- Target-based classification of drugs > Enzymes > Oxidoreductases (EC1) > Dihydrofolate reductase > DHFR
- Drugs listed in the Japanese Pharmacopoeia > Chemicals
- New drug approvals in Europe [br08329.html] > European public assessment reports (EPAR) authorised medicine

Comment
- Same as: C01937
- Therapeutic category: 3999 4222
- ATC code: L01BA01 L04AX03
- Chemical structure group: DG00681
- Product (DG00681): D00142<JP/US> D02115<US>

Cross-references
- CAS: 59-05-2
- PubChem: 7847210
- ChEBI: 44185
- PDB-CCD: MT1[PDBj] MTX[PDBj]
- LigandBox: D00142
- NIKKAJI: J2.334E
